OTC
Organism: Homo sapiens
Identifier: P00480
Protein name: Ornithine transcarbamylase, mitochondrial

Regulation collected from pathway and interaction resources:
- CEBPB (CCAAT/enhancer-binding protein beta) induces transcription of OTC [ExTRI, HOCOMOCO, RegNetwork, TRED, DoRothEA confidence C; PMID 8288597]
- NCOA1 (Nuclear receptor coactivator 1) induces transcription of OTC [SIGNOR; PMID 16891307]
- PPARGC1A (Peroxisome proliferator-activated receptor gamma coactivator 1-alpha) induces transcription of OTC [SIGNOR, TRRUST; PMID 16891307]

Intercellular roles and location: intracellular